Peroxisomal D3,D2-enoyl-CoA isomerase isoform 1 variant (UniProt Q59E94, HMDBP10997)

Organism: Homo sapiens
Type: enzyme
General function: Involved in acyl-CoA binding
Domains: ECH (PF00378), ACBP (PF00887)

Associated metabolites:
Palmityl-CoA; Heptadecanoyl CoA; Stearoyl-CoA; Eicosanoyl-CoA; Acetyl-CoA; Propionyl-CoA; Butyryl-CoA; Pentanoyl-CoA; Heptanoyl-CoA; Octanoyl-CoA; Nonanoyl-CoA; Decanoyl-CoA (n-C10:0CoA); Undecanoyl-CoA; Lauroyl-CoA; Tetracosanoyl-CoA; Crotonoyl-CoA; Glutaconyl-CoA; trans-2-Hexenoyl-CoA; (2E)-Octenoyl-CoA; (2E)-Decenoyl-CoA; (2E)-Tetradecenoyl-CoA; 3Z-dodecenoyl-CoA; (2E)-Dodecenoyl-CoA; Isobutyryl-CoA; 2-Methylhexanoyl-CoA; Isovaleryl-CoA; Pristanoyl-CoA; 2-Methylbutyryl-CoA; Acrylyl-CoA; (2E)-Hexadecenoyl-CoA; trans-Octadec-2-enoyl-CoA; Hexanoyl-CoA

Gene Ontology:
Function: binding; catalytic activity; lipid binding; fatty acid binding; acyl-coa binding
Process: metabolic process